Progressive osseous heteroplasia
KEGG disease H00441
Category: Musculoskeletal disease

Progressive osseous heteroplasia (POH) is a genetic disorder where heterozygous inactivating mutations in the GNAS gene have been identified. Patients with POH characteristically develop extensive bone formation within the superficial dermal layer of the skin.

Genes:
* GNAS (GNAS complex locus)

Pathways:
* Glutamatergic synapse (hsa04724)
* Estrogen signaling pathway (hsa04915)
* Calcium signaling pathway (hsa04020)

Classification:
* Human diseases in ICD-11 classification > 15 Diseases of the musculoskeletal system or connective tissue > Soft tissue disorders > Disorders of muscles > FB31  Calcification or ossification of muscle

Cross-references:
* ICD-11: FB31.0
* MeSH: C562735
* OMIM: 166350

References:
* Kaplan FS et al. Progressive osseous heteroplasia: a distinct developmental disorder of heterotopic ossification. Two new case reports and follow-up of three previously reported cases. J Bone Joint Surg Am 76:425-36 (1994) PMID:8126048
* Shore EM et al. Paternally inherited inactivating mutations of the GNAS1 gene in progressive osseous heteroplasia. N Engl J Med 346:99-106 (2002) doi:10.1056/NEJMoa011262
